Chartreusin biosynthetic gene cluster (DoBISCUIT) (part 2 of 2)

Organism: Streptomyces chartreusis; strain HKI-249

- chaS2 (Chart_00170, AJ786382 15088-16086, +): putative dTDP-glucose 4,6-dehydratase. D-fucose D-digitalose; 2.3 modification addition of sugar moiety; EC 4.2.1.46
  PMID 15911378: Biosynthesis of the antitumor agent chartreusin involves the oxidative rearrangement of an anthracyclic polyketide. (Chem Biol. , 2005) Curator's comment: chartreusin生合成clusterの解析論文。 異種性にclusterを発現してchartreusin産生を確認。 ChaS2: NDP-D-Glucose 4,6-dehydratase 配列解析に基づき、機能予測している。 chartreusinに含まれる2つのdeoxysugars(D-fucose, D-digitalose)の生合成に関与すると提唱。 Related Reference ACC Q7BG47 PmId Curator's comment: 229th(Q7BG47) 48%, 2e-81 Geobacillus stearothermophilus_rmlB dTDP-glucose 4,6-dehydratase(EC 4.2.1.46) 活性確認あり。 ACC Q56173 NITE Grana_00110 PmId PMID 7476861: Identification of Streptomyces violaceoruber Tu22 genes involved in the biosynthesis of granaticin. (Mol Gen Genet. , 1995) PMID 9831526: The granaticin biosynthetic gene cluster of Streptomyces violaceoruber Tu22: sequence analysis and expression in a heterologous host. (Chem Biol. , 1998) Curator's comment: Blast list外、id50.16%, 2e-78, score286 Streptomyces violaceoruber_graE(gra-orf17) dTDP-glucose 4,6-dehydratase (EC 4.2.1.46) -- [PMID: 7476861](1995) abstract ORF2はstrEに似ている。 E.coliでORF2を発現させると、dTDP-glucose → dTDP-4-keto-6-deoxy-D-glucoseへの変換を触媒することができた(controlの5倍)。 よって、ORF2はdTDP-glucose dehydrataseをコードする。 -- [PMID: 9831526](1998) gra cluster genesのまとめ。renameあり。 ORF2→ORF17 ORF3→ORF16
- chaR2 (Chart_00180, AJ786382 16264-17577, +): hypothetical protein. 5.4 hypothetical protein
  PMID 15911378: Biosynthesis of the antitumor agent chartreusin involves the oxidative rearrangement of an anthracyclic polyketide. (Chem Biol. , 2005) Curator's comment: chartreusin生合成clusterの解析論文。 異種性にclusterを発現してchartreusin産生を確認。 ChaR2: Putative transcriptional regulator 配列解析に基づき、機能予測している。 pfam06036 motifを含むタンパクに似ている。 (現在、PF06036というentryは見当たらない)
- chaP (Chart_00190, AJ786382 18082-17690, -): hypothetical protein. 5.4 hypothetical protein
  PMID 15911378: Biosynthesis of the antitumor agent chartreusin involves the oxidative rearrangement of an anthracyclic polyketide. (Chem Biol. , 2005) Curator's comment: chartreusin生合成clusterの解析論文。 異種性にclusterを発現してchartreusin産生を確認。 ChaP: Dioxygenase 配列解析に基づき、機能予測している。 中間体のdiketone部分を破壊してCO2を失う反応が提唱されている。 この反応に続きlactoneが形成され、aglyconeであるchartarinとなるとされている。
- chaU (Chart_00200, AJ786382 18547-18098, -): putative hydroxylase. two-component system; 3.1 modification hydroxylation
  PMID 15911378: Biosynthesis of the antitumor agent chartreusin involves the oxidative rearrangement of an anthracyclic polyketide. (Chem Biol. , 2005) Curator's comment: chartreusin生合成clusterの解析論文。 異種性にclusterを発現してchartreusin産生を確認。 ChaU: Ester cyclase 配列解析に基づき、機能予測している。 本文に詳細記載なし。 Related Reference ACC Q1XDX7 PmId PMID 16650858: Crystal structures of SnoaL2 and AclR: two putative hydroxylases in the biosynthesis of aromatic polyketide antibiotics. (J Mol Biol. , 2006) Curator's comment: Blast 2nd, id59%, 4e-41 Streptomyces galilaeus_aclR AclR protein SnoaL2と同様に、AclRもvivoで1-hydroxylated anthracyclinesの産生に関連する。 SnoaL2とAclRの3次元構造測定。 ACC Q9RN64 NITE Nogl_00150 PmId PMID 16650858: Crystal structures of SnoaL2 and AclR: two putative hydroxylases in the biosynthesis of aromatic polyketide antibiotics. (J Mol Biol. , 2006) PMID 11683270: The entire nogalamycin biosynthetic gene cluster of Streptomyces nogalater: characterization of a 20-kb DNA region and generation of hybrid structures. (Mol Genet Genomics. , 2001) PMID 22633406: SnoaW/SnoaL2: a different two-component monooxygenase. (Chem Biol. , 2012) PMID 22633415: Discovery of a two-component monooxygenase SnoaW/SnoaL2 involved in nogalamycin biosynthesis. (Chem Biol. , 2012) Curator's comment: Blast 4th, id58%, 1e-37 Streptomyces nogalater_snoL SnoL [DoBISCUIT]C-1 hydroxylase_snoaL2 --- [PMID: 16650858](2006) abstract SnoaL2 and AclRの構造解析。 gene transfer experimentsから、SnoaL2がpolyketide鎖のC-1 hydroxylationを触媒することが示唆されている。 たぶんこの記述は引
- chaX (Chart_00215, AJ786382 18677-19348, +): putative NAD(P)H--quinone oxidoreductase. two-component system hydroxylate; 3.3 modification reduction
  PMID 15911378: Biosynthesis of the antitumor agent chartreusin involves the oxidative rearrangement of an anthracyclic polyketide. (Chem Biol. , 2005) Curator's comment: ChaXとして登録されている(Q4R0L1)は、読み枠が間違っている。 --- [PMID: 15911378](2005) chartreusin生合成clusterの解析論文。 異種性にclusterを発現してchartreusin産生を確認。 ChaX: Hydroxylase 配列解析に基づき、機能予測している。 putative hydroxylases AclQ, SnoaWに似ている。 Related Reference ACC Q9RN62 NITE Nogl_00170 PmId PMID 22633406: SnoaW/SnoaL2: a different two-component monooxygenase. (Chem Biol. , 2012) PMID 22633415: Discovery of a two-component monooxygenase SnoaW/SnoaL2 involved in nogalamycin biosynthesis. (Chem Biol. , 2012) Curator's comment: Blast 5th, id58%, 2e-49 Streptomyces nogalater_snoaW Putative hydroxylase [DoBISCUIT]NAD(P)H--quinone oxidoreductase --- [PMID: 22633415](2012) Comment in [PMID: 22633406](2012) snoaL2 または snoaWの不活化による産物解析から、1-OH化にはSnoaW/SnoaL2の両方が必要であることがわかった。 精製されたSnoaW/SnoaL2を使ったvitroでの実験、hydroperoxy intermediateの存在を確認するH2O2の検出から、 1) 非定型SDR酵素 SnoaWがmonoglycosylated anthracycline substrate(3',4'-demethoxy-nogalose-nogalamycinone) → dihydroquinoneへの還元をする 2) 酸素との反応のために基質を活性化し、hydroperoxy intermediateを形成する 3) hydroxylase SnoaL2によってプロトン化して最終産物(3',4'-demethoxy-nogalose-1-hydroxy-nogalamycinone)を得る という新しいtwo-component monooxygenase systemを提唱している。 この反応はO2とNAD(P)Hの存在下で起こる。 SnoaWは基質としてnogalamycinone aglyconeよりmonoglycosylated anthracyclineを好むので、nogalamycin生合成におけるC-1 hydroxylationはある程度後期段階で発生する。
- chaK (Chart_00220, AJ786383 20845-20402, -): putative cyclase. 4th ring; 3.4 other modification
  PMID 15911378: Biosynthesis of the antitumor agent chartreusin involves the oxidative rearrangement of an anthracyclic polyketide. (Chem Biol. , 2005) Curator's comment: chartreusin生合成clusterの解析論文。 異種性にclusterを発現してchartreusin産生を確認。 ChaK: Ester cyclase 配列解析に基づき、機能予測している。 chaJ and chaKは4th (D) ringのaldol-type cyclizationを触媒する酵素、nogalonic acid methyl ester transferase SnoaLに似ているester cyclasesをたぶんコードする。 Related Reference ACC Q54808 NITE Adria_00320 PmId PMID 7601857: Functional characterization and transcriptional analysis of a gene cluster governing early and late steps in daunorubicin biosynthesis in Streptomyces peucetius. (J Bacteriol. , 1995) PMID 10200167: DnrD cyclase involved in the biosynthesis of doxorubicin: purification and characterization of the recombinant enzyme. (Biochemistry. , 1999) Curator's comment: Blast 4th, id73%, 1e-56 Streptomyces peucetius_dnrD Methylaklanonic acid cyclase -- [PMID: 7601857](1995) pWHM917(carrying dnrD)を含むdnrI::aphII strain(WMH1445)は、 aklanonic acid methylester(AAME) → aklaviketoneの変換ができる。 この変換でできた産物をdpsB(-)mutantに加えると、RHOへ変換可能。よって正しい中間体。 これらの演繹は、相同なStreptomyces sp. strain C5 dauD geneの機能と完全に一致する。 DnrDはDauDより16aa短い。 -- 同じ著者らの続報 [PMID: 10200167](1999) abstract Streptomyces peucetius dnrDの変異は、AAME → aklaviketone への環化をブロックする。 さらに調査するためdnrDをE.coliで過剰発現、タンパク精製、特徴づけ。 DnrDはたぶん分子内aldol縮合メカニズムを介して、AAME → aklaviketone への変換を触媒することを示した。 ACC Q55215 NITE Dauno_00090 PmId PMID 7836284: Analysis of clustered genes encoding both early and late steps in 
- chaL (Chart_00230, AJ786383 21638-20898, -): putative C-7 ketoreductase. 3.3 modification reduction
  PMID 15911378: Biosynthesis of the antitumor agent chartreusin involves the oxidative rearrangement of an anthracyclic polyketide. (Chem Biol. , 2005) Curator's comment: chartreusin生合成clusterの解析論文。 異種性にclusterを発現してchartreusin産生を確認。 ChaL: C-17 Keto reductase 配列解析に基づき、機能予測している。 AknU, DnrH, and SnoaFに似ている。 -- C-17は環化される前のpolyketide鎖としてのpositionである。 Related Reference ACC Q53882 NITE Dauno_00060 PmId PMID 8655529: Cloning, sequencing, and analysis of aklaviketone reductase from Streptomyces sp. strain C5. (J Bacteriol. , 1996) Curator's comment: Blast 2nd, id59%, 5e-69 Streptomyces sp. (strain C5)_dauE Aklaviketone reductase recombinant DauE を含んだStreptomyces lividans TK24 の抽出液は、 aklaviketone → aklavinone maggiemycin → epsilon-rhodomycinone(RHO) 7-oxodaunomycinone → daunomycinone へのNADPH-specificな変換を触媒した。 これらの変換はすべてposition 7でのketo基の還元。
- chaE (Chart_00240, AJ786383 21796-22581, +): putative polyketide C-9 ketoreductase. 3.3 modification reduction
  PMID 15911378: Biosynthesis of the antitumor agent chartreusin involves the oxidative rearrangement of an anthracyclic polyketide. (Chem Biol. , 2005) Curator's comment: UniProtの登録はChaZだが論文内容を確認すると、このORFはChaEに相当。 --- [PMID: 15911378](2005) chartreusin生合成clusterの解析論文。 異種性にclusterを発現してchartreusin産生を確認。 ChaE: C-9 Keto reductase 配列解析に基づき、機能予測している。 AknAのようなC-9 ketoreductasesに似ている。 cha cluster内にhomolog ChaDあり。 Related Reference ACC P16542 NITE Grana_00250 PmId PMID 1400167: Functional replacement of genes for individual polyketide synthase components in Streptomyces coelicolor A3(2) by heterologous genes from a different polyketide pathway. (J Bacteriol. , 1992) Curator's comment: Blast 26th, id60%, 3e-75 Streptomyces violaceoruber_gra-orf5 Granaticin polyketide synthase putative ketoacyl reductase 1 actIII (ORF5)にframeshiftのあるmutant TK18は、graIII-ORF5-6、graIII-ORF5、actIII (ORF5)で相補されるが、graIII-ORF6で相補されない。 actIII (ORF5)に釣られて(?)、この論文ではgra"III"-ORF5とされている。 ACC P16544 NITE Actino_00170 PmId PMID 2394677: Biosynthesis of anthraquinones by interspecies cloning of actinorhodin biosynthesis genes in streptomycetes: clarification of actinorhodin gene functions. (J Bacteriol. , 1990) PMID 15458634: The crystal structure of the actIII actinorhodin polyketide reductase: proposed mechanism for ACP and polyketide binding. (Structure. , 2004) PMID 18205400: Inhibition kinetics and emodin cocrystal structure of a type II polyketide ketoreductase. (Biochemistry. , 2008) PMID 18691223: Localization 
- chaZ (Chart_00245, AJ786383 22642-23829, +): putative oxidoreductase. 3.3 modification reduction
  PMID 15911378: Biosynthesis of the antitumor agent chartreusin involves the oxidative rearrangement of an anthracyclic polyketide. (Chem Biol. , 2005) Curator's comment: UniProtにentryの登録なし。 ChaZとして登録されているentry(Q4R0K8)は、実際にはChaEに相当。 --- [PMID: 15911378](2005) chartreusin生合成clusterの解析論文。 異種性にclusterを発現してchartreusin産生を確認。 ChaZ: FAD-dependent monooxygenase chaZを不活化した株ではanthracyclic polyketideであるresomycin Cを蓄積。 chaABC null mutantを使ったresomycin Cとの生体内変換実験は成功しておらず、resomycin Cがshunt産物である可能性あり。 Family/Domain FD IPR002938, IPR003042 Curator's comment: [IPR002938] Monooxygenase, FAD-binding (Domain) [IPR003042] Aromatic-ring hydroxylase-like (Domain)
- chaI (Chart_00250, AJ786383 24846-23986, -): putative O-methyltransferase. 3.2 modification methylation; EC 2.1.1.-
  PMID 15911378: Biosynthesis of the antitumor agent chartreusin involves the oxidative rearrangement of an anthracyclic polyketide. (Chem Biol. , 2005) Curator's comment: chartreusin生合成clusterの解析論文。 異種性にclusterを発現してchartreusin産生を確認。 ChaI: SAM-dependent methyl transferase 配列解析に基づき、機能予測している。 aklanonic acid methyl transferase(AknG), nogalonic acid methyl transferase(SnoaC)に似ている。 Related Reference ACC Q54818 NITE Adria_00310 PmId PMID 7601857: Functional characterization and transcriptional analysis of a gene cluster governing early and late steps in daunorubicin biosynthesis in Streptomyces peucetius. (J Bacteriol. , 1995) Curator's comment: Blast 3rd, id60%, 4e-90 Streptomyces peucetius Putative uncharacterized protein [DoBISCUIT]aklanonic acid O-methyltransferase_dnrC Streptomyces lividans TK24にpWHM918 (carrying dnrC)導入。 この株はaklanonic acid → aklanonic acid methylester(AAME)の変換ができる。 この変換でできた産物をdpsB(-)mutantに加えると、RHOへ変換可能。よって正しい中間体。 これらの演繹は、相同なStreptomyces sp. strain C5 dauC geneの機能と完全に一致する。
- chaJ (Chart_00260, AJ786383 25045-25461, +): putative cyclase. 4th ring; 3.4 other modification
  PMID 15911378: Biosynthesis of the antitumor agent chartreusin involves the oxidative rearrangement of an anthracyclic polyketide. (Chem Biol. , 2005) Curator's comment: chartreusin生合成clusterの解析論文。 異種性にclusterを発現してchartreusin産生を確認。 ChaJ: Ester cyclase 配列解析に基づき、機能予測している。 chaJ and chaKは4th (D) ringのaldol-type cyclizationを触媒する酵素、nogalonic acid methyl ester transferase SnoaLに似ているester cyclasesをたぶんコードする。 Related Reference ACC Q54808 NITE Adria_00320 PmId PMID 7601857: Functional characterization and transcriptional analysis of a gene cluster governing early and late steps in daunorubicin biosynthesis in Streptomyces peucetius. (J Bacteriol. , 1995) PMID 10200167: DnrD cyclase involved in the biosynthesis of doxorubicin: purification and characterization of the recombinant enzyme. (Biochemistry. , 1999) Curator's comment: Blast 4th, id60%, 6e-40 Streptomyces peucetius_dnrD Methylaklanonic acid cyclase -- [PMID: 7601857](1995) pWHM917(carrying dnrD)を含むdnrI::aphII strain(WMH1445)は、 aklanonic acid methylester(AAME) → aklaviketoneの変換ができる。 この変換でできた産物をdpsB(-)mutantに加えると、RHOへ変換可能。よって正しい中間体。 これらの演繹は、相同なStreptomyces sp. strain C5 dauD geneの機能と完全に一致する。 DnrDはDauDより16aa短い。 -- 同じ著者らの続報 [PMID: 10200167](1999) abstract Streptomyces peucetius dnrDの変異は、AAME → aklaviketone への環化をブロックする。 さらに調査するためdnrDをE.coliで過剰発現、タンパク精製、特徴づけ。 DnrDはたぶん分子内aldol縮合メカニズムを介して、AAME → aklaviketone への変換を触媒することを示した。 ACC Q55215 NITE Dauno_00090 PmId PMID 7836284: Analysis of clustered genes encoding both early and late steps in 
- chaT1 (Chart_00270, AJ786383 25802-27430, +): putative drug resistance transporter. 4.3 transport
  PMID 15911378: Biosynthesis of the antitumor agent chartreusin involves the oxidative rearrangement of an anthracyclic polyketide. (Chem Biol. , 2005) Curator's comment: chartreusin生合成clusterの解析論文。 異種性にclusterを発現してchartreusin産生を確認。 ChaT1: Drug transporter transmembrane efflux protein 配列解析に基づき、機能予測している。 Related Reference ACC P46105 NITE Actino_00140 PmId PMID 1878971: The act cluster contains regulatory and antibiotic export genes, direct targets for translational control by the bldA tRNA gene of Streptomyces. (Cell. , 1991) PMID 8636024: Production of actinorhodin-related "blue pigments" by Streptomyces coelicolor A3(2). (J Bacteriol. , 1996) PMID 17644591: Investigation of transcription repression and small-molecule responsiveness by TetR-like transcription factors using a heterologous Escherichia coli-based assay. (J Bacteriol. , 2007) PMID 17338074: Initiation of actinorhodin export in Streptomyces coelicolor. (Mol Microbiol. , 2007) Curator's comment: Blast 109th, id33%, 1e-59 Streptomyces coelicolor_actII-ORF2 Probable actinorhodin transporter -- [PMID: 1878971](1991) actinorhodin biosynthetic gene clusterのactII領域の解析論文。 ActII-ORF2は、排出によって抵抗性を与える膜貫通タンパクに似ている。 TMSs=13 actII-ORF1, actII-ORF2, or actII-ORF3の破壊はactinorhodin生合成を妨げない。 actII-ORF2/ORF3 mutationsは(たぶん酸性型の)抗生物質を細胞内に蓄積し、抗生物質排出が妨げられている。 確認しているのは青色色素として。 -- [PMID: 8636024](1996) double actII-ORF2/3 mutantはactinorhodin関連物質の細胞外排出が阻害される。 actII-ORF3 mutantは細胞外排出を阻害しないので、actII-ORF2が細胞外排出に不可欠。 actVA-ORF1 and actII-ORF2によってコ
- chaO (Chart_00280, AJ786383 27621-28787, +): putative acyl-CoA dehydrogenase. 5.1 general function; EC 1.3.99.-
  PMID 15911378: Biosynthesis of the antitumor agent chartreusin involves the oxidative rearrangement of an anthracyclic polyketide. (Chem Biol. , 2005) Curator's comment: chartreusin生合成clusterの解析論文。 異種性にclusterを発現してchartreusin産生を確認。 ChaO: Isovaleryl-CoA dehydrogenase 配列解析に基づき、機能予測している。Frankia sp.由来isovaleryl-CoA dehydrogenaseにとても似ているが、chartreusin生合成におけるその機能は不明。 Related Reference ACC Q937T2 PmId PMID 11571189: Cloning and genetic characterization of dca genes required for beta-oxidation of straight-chain dicarboxylic acids in Acinetobacter sp. strain ADP1. (Appl Environ Microbiol. , 2001) Curator's comment: Blast id41% Acinetobacter sp._dcaA Acyl-CoA dehydrogenase (EC 1.3.99.-) beta酸化のstepに関連した3つの遺伝子のノックアウトは、Acinetobacter sp. strain ADP1染色体に導入された。mutantそれぞれはadipate(アジピン酸)で育つことができなかった。mutantsは付加的に飽和させられた直鎖ジカルボン酸を利用するための能力において影響されるので、新しく発見された10kbpDNAはdca(ジカルボン酸dicarboxylic acid)領域と名づけられた。 dcaA(acyl-CoA DH homolog) dcaE(enoyl-CoA hydratase homolog) dcaH(hydroxyacyl-CoA DH homolog)
- chaQ (Chart_00290, AJ786383 28975-29721, +): hypothetical protein. 5.4 hypothetical protein
  PMID 15911378: Biosynthesis of the antitumor agent chartreusin involves the oxidative rearrangement of an anthracyclic polyketide. (Chem Biol. , 2005) Curator's comment: chartreusin生合成clusterの解析論文。 異種性にclusterを発現してchartreusin産生を確認。 ChaQ: Hypothetical protein ChaQはmotifなし。hypothetical proteinsに似ている。
- chaT2 (Chart_00300, AJ786383 29863-30789, +): putative ABC transporter metal-binding protein. 4.3 transport
  PMID 15911378: Biosynthesis of the antitumor agent chartreusin involves the oxidative rearrangement of an anthracyclic polyketide. (Chem Biol. , 2005) Curator's comment: chartreusin生合成clusterの解析論文。 異種性にclusterを発現してchartreusin産生を確認。 ChaT2: ABC-type metal ion transport system 配列解析に基づき、機能予測している。 ChaT2-T5はKineococcus radiotolerans由来ABC ion transporters componentsに似ている。 ChaT2は表面付着でたぶん機能する。 Family/Domain FD IPR006127 Curator's comment: [IPR006127] ABC transporter metal-binding lipoprotein (Family) function; metal ion binding
- chaT3 (Chart_00310, AJ786383 30846-31655, +): putative ABC transporter ATP-binding protein. 4.3 transport
  PMID 15911378: Biosynthesis of the antitumor agent chartreusin involves the oxidative rearrangement of an anthracyclic polyketide. (Chem Biol. , 2005) Curator's comment: chartreusin生合成clusterの解析論文。 異種性にclusterを発現してchartreusin産生を確認。 ChaT3: Mn/Zn transport systems, ATPase component 配列解析に基づき、機能予測している。 ChaT2-T5はKineococcus radiotolerans由来ABC ion transporters componentsに似ている。 Related Reference ACC P0A9X1 PmId PMID 9680209: ( , ) Curator's comment: Blast 431st, id34%, 9e-25 E.coli_znuC(yebM) Zinc import ATP-binding protein ZnuC(EC 3.6.3.-) Escherichia coliにおけるzinc uptake systemであるZnuABCについての文献。 ZnuABCがZn2+のhigh-affinity periplasmic-binding protein-dependent transport systemであり、Zur(Furに似ている)によって制御されていることが示されている。
- chaT4 (Chart_00320, AJ786383 31652-32521, +): putative ABC transporter permease protein. 4.3 transport
  PMID 15911378: Biosynthesis of the antitumor agent chartreusin involves the oxidative rearrangement of an anthracyclic polyketide. (Chem Biol. , 2005) Curator's comment: chartreusin生合成clusterの解析論文。 異種性にclusterを発現してchartreusin産生を確認。 ChaT4: ABC-type Mn2+/Zn2+ transport systems, permease components 配列解析に基づき、機能予測している。 ChaT2-T5はKineococcus radiotolerans由来ABC ion transporters componentsに似ている。 Related Reference ACC Q9RNI8 PmId Curator's comment: 355th(Q9RNI8) 30%, 6e-17 Streptococcus pyogenes_mtsC Integral membrane protein MtsC Streptococcus pyogenesで、LraI (lipoprotein receptor-associated antigen I) familyのABC transporterを調べた。mtsABC operonを欠く変異体は、野生型に比べてFeやZnの取り込みが減少した。MtsAのFe, Zn, Mn, Cuとの結合を調べた。 mts = metal transporter of Streptococcus mtsA (lipoprotein) mtsB (ATP-binding protein) mtsC (integral membrane protein)
- chaT5 (Chart_00330, AJ786383 32568-34631, +): putative cation-transporting ATPase. 4.3 transport; EC 3.6.3.-
  PMID 15911378: Biosynthesis of the antitumor agent chartreusin involves the oxidative rearrangement of an anthracyclic polyketide. (Chem Biol. , 2005) Curator's comment: chartreusin生合成clusterの解析論文。 異種性にclusterを発現してchartreusin産生を確認。 ChaT5: Putative cation-transporting ATPase 配列解析に基づき、機能予測している。 ChaT2-T5はKineococcus radiotolerans由来ABC ion transporters componentsに似ている。 ChaT5は、S.coelicolorのion-transporting ATPaseに高い類似性を持つ。 Related Reference ACC O31688 PmId Curator's comment: Blast 132nd, id39%, 1e-115 B.subtilis_zosA(ykvW) Zinc-transporting ATPase(EC 3.6.3.5) (Zn(2+)-translocating P-type ATPase) hydrogen peroxide(H2O2)によって誘発される、PerR regulonのひとつとして同定。 zosAの発現はH2O2によって誘導され、PerR metalloregulatory proteinによって抑制される。 zosA mutantは、 ・Cd, Ni, Co, Cu, Fe, Mn ions耐性には影響なし ・Zn(II) sensitivity増 ・cell内Zn濃度減 であることから、ZosAはZn(II) の取り込みを行うことが示されている。 また、ZosAはH2O2, thiol-oxidizing agent diamide耐性にも関与。 細胞内Zn(II)増加がthiolsを酸化から保護するかもしれない。 zos = "z"inc-uptake system induced by "o"xidative "s"tress
- chaR3 (Chart_00340, AJ786383 35793-34726, -): putative LacI family transcriptional regulator. 4.1 transcriptional regulator

PKS Type: TypeII
Starter Unit: acetyl-CoA
Chain Length: 10
Sugar Unit: D-digitalose, D-fucose
Classification: Aromatic polyketide glycoside
Activity: Antibacterial, Antitumor
Composition: C32H32O14, Chartreusin

References
Biosynthesis of the antitumor agent chartreusin involves the oxidative rearrangement of an anthracyclic polyketide. Xu Z, Jakobi K, Welzel K, Hertweck C. Chem Biol. 12 (2005) 579-88, PMID 15911378